Curated chemical-gene interactions, Comparative Toxicogenomics Database
Organism: Rattus norvegicus

The compound analog results in increased expression of protein:
- Prl (PMID 3780563)

Interactions in context:
- the compound inhibits the reaction [16 alpha-iodoestradiol binds to ESR2 protein] (PMID 9048584)

Compound: moxestrol (MeSH C011310)
